# Plc21C, Phospholipase C at 21C (Drosophila melanogaster)

Lipid-related gene in the LIPID MAPS Proteome Database (LMP008789). Gene ID 33204. UniProt P25455.

Synonyms: CG4574; Dmel\CG4574; PLC; plc-21; PLC-21; PLC-21C; plc21; Plc21; plc21c; plc21C; PLC21c; PLC21C; plcbeta21c; Plcbeta21C; PLC[[Beta]]
Map Location: 21B8-21C1
EC Number: 3.1.4.11
Catalytic Activity: 1-phosphatidyl-1D-myo-inositol 4,5- bisphosphate + H(2)O = 1D-myo-inositol 1,4,5-trisphosphate + diacylglycerol.
Function: The production of the second messenger molecules diacylglycerol (DAG) and inositol 1,4,5-trisphosphate (IP3) is mediated by activated phosphatidylinositol-specific phospholipase C enzymes.
Similarity: Contains 1 C2 domain. {ECO:0000255 PROSITE- ProRule:PRU00041}.
Similarity: Contains 1 PI-PLC X-box domain. {ECO:0000255 PROSITE- ProRule:PRU00270}.
Similarity: Contains 1 PI-PLC Y-box domain. {ECO:0000255 PROSITE- ProRule:PRU00271}.
Tissue Specificity: Expressed in neuronal cell bodies of the optic lobe, central brain, and thoracic ganglia in adults, and the brain of larvae. {ECO:0000269 PubMed:2061323}.
KEGG pathways: Inositol phosphate metabolism; Phototransduction - fly; Wnt signaling pathway
GO function: calcium ion binding (IEA); phosphatidylinositol phospholipase C activity (IEA); signal transducer activity (IEA)
GO process: flight behavior (IGI); intracellular signal transduction (IEA); lipid catabolic process (IEA)
Domains: C2 domain; EF-hand domain pair; PLC-beta, C-terminal; PLC-like phosphodiesterase, TIM beta/alpha-barrel domain; Phosphoinositide phospholipase C family; Phospholipase C, Plc21C; Phospholipase C, phosphatidylinositol-specific , X domain; Phospholipase C, phosphatidylinositol-specific, Y domain; Phospholipase C, phosphoinositol-specific, EF-hand-like; Pleckstrin homology-like domain